Organism: Escherichia coli K-12 MG1655
Source: EcoCyc 27.1

Steps:
1. NADP+ [in] + NADH [in] + H+ [out] <=> NADPH [in] + NAD+ [in] + H+ [in] (EC 7.1.1.1; location: inner membrane (sensu Gram-negative Bacteria))
   enzyme: pyridine nucleotide transhydrogenase, encoded by pntA (b1603) + pntB (b1602); inhibited by dicyclohexylcarbodiimide, 4-chloro-7-nitrobenzo-2-oxa-1,3-diazole (irreversible); Km NADP+ 37 µM, NADPH 4.1 µM, NAD+ 108 µM, NADH 6.8 µM, NAD+ 54 µM, NADPH 33 µM, NADH 1.7 µM, NADPH 14 µM, NADPH 15 µM, NADPH 23 µM, NADPH 29 µM; evidence: experimental, PMID 3891338. Note: Dissociation constants for the physiological nucleotide substrates and products have been measured and are as follows: NADPH, 0.87 µM; NADP+, 16 µM; NADH, 50 µM; and NAD+, 100-500 µM [PMID 15935988].
   follows step 2
2. NAD+ + ATP => H+ + NADP+ + ADP (EC 2.7.1, 2.7.1.23)
   enzyme: NAD kinase, encoded by nadK (b2615); cofactors: Mg2+; inhibited by NADH (allosteric), NADPH (allosteric); Km ATP 230 µM, NAD+ 1850 µM, NAD+ 2000 µM, ATP 2500 µM; kcat ATP 55 /s, NAD+ 125 /s; evidence: computational, experimental, PMID 3025169, 11488932, 12952533. Note: The enzyme catalyzes the ATP-dependent phosphorylation of NAD+ and has strict substrate specificity for NAD+ [PMID 15855156].
   follows step 3
3. NADP+ + H2O => NAD+ + phosphate (EC 3.1.3.108; location: periplasmic space (sensu Gram-negative Bacteria), cytosol)
   enzyme: NADP+ phosphatase, encoded by phoA (b0383); evidence: experimental, PMID 13906598
   enzyme: NADP phosphatase, gene not recorded (protein NADPPHOSPHAT-MONOMER); evidence: author statement, PMID 5543676

Genes (4): pntA, pntB, nadK, phoA

The pathway described above is: NAD phosphorylation and dephosphorylation

Identifier: NADPHOS-DEPHOS-PWY
Pathway class: NAD Metabolism
Evidence: experimental

Summary:
General Background

The pyridine nucleotide coenzymes nicotinamide adenine dinucleotide (NAD, formerly named DPN) and nicotinamide adenine dinucleotide phosphate (NADP, formerly named TPN) play key roles as cofactors in oxidation-reduction reactions in all living cells. The nicotinamide ring functions as a prosthetic group for these reactions. Their oxidized forms are depicted here as NAD+ and NADP+ due to the positive charge on the nitrogen atom in the nicotinamide ring. Their reduced forms are referred to as NADH and NADPH. Although they appear chemically equivalent, their metabolic roles differ. NAD+ is generally the cofactor for energy-producing oxidation reactions, while NADPH is the cofactor for reductive biosynthetic reactions. The pentose phosphate pathway, the isocitrate dehydrogenase enzyme (Icd) and the PntAB transhydrogenase (see below) are important sources of NADPH (in [PMID 14660605]).

Despite their importance, the regulation of NAD phosphorylation and dephosphorylation remains incompletely defined. Earlier work on the kinetics of pyridine nucleotide metabolism in Escherichia coli demonstrated that the ratio of NADP to NAD results largely from the rates of NADP and NAD interconversion (in [PMID 4146187]).

The reversible reduction of both NAD+ and NADP+ is carried out by the two transhydrogenase isoforms shown in the reaction links. The PntAB product of genes pntA and pntB is located in the inner membrane and also functions as a proton pump. Its physiological function is to catalyze energy-dependent reduction of NADP+ with NADH. The soluble product of gene sthA is thought to function mainly in the reoxidation of NADPH with NAD+. The expression of these two isoforms is modulated by the redox state of cellular metabolism [PMID 14660605]. In [PMID 5543676] and reviewed by Penfound, T. and J.W. Foster in (see below). 

About This Pathway

NAD kinases have been characterized in organisms from a variety of taxonomic groups including archaea, eubacteria and eukaryotes (reviewed in [PMID 18391451]). The NAD kinase of Salmonella enterica has been shown to be essential for growth [PMID 16682646] and evidence for its essentiality in E. coli has been presented [PMID 12142426].

In contrast, NADP phosphatases (NADPases) remain poorly characterized despite their important role. Although an NAD kinase homolog in the archaeon Methanococcus jannaschii was shown to also have NADP phosphatase activity, NADP phosphatases from eubacterial and eukaryotic sources still require identification of the genes encoding them and further study of their enzymatic properties. In E. coli the product of cysQ showed high NADP and NADPH phosphatase activities, but kinetic studies of the purified enzyme suggested that it is not the true NADP phosphatase of this organism. Reviewed in [PMID 18391451, 17295611].

Review: Penfound, T. and J.W. Foster (1996) "Biosynthesis and Recycling of NAD", chapter 48, pp. 721-730, in
